BLOC1S1 (biogenesis of lysosomal organelles complex-1, subunit 1)
Signalling relations curated in SPIKE. Organism: Homo sapiens.

- Member of: ATAC-type  (complex)
- Interacts with: PBX2 (Y2H) [PMID 14667819, 17145710]; PCBP3 (IP) [PMID 16713569]; SLC38A3 (Y2H) [PMID 14667819]; BLOC1S2 (Y2H) [PMID 15102850, 17145710]; BLOC1S3 (Y2H) [PMID 15102850, 17145710]; DTNBP1 (Y2H) [PMID 15102850, 17145710]; PTN (IP) [PMID 16169070, 16713569]; SNAPIN (Y2H) [PMID 15102850, 17145710]; BLOC1S6 (Y2H) [PMID 15102850, 17145710]